Reaction: AH2 + phylloquinone + O2 = 2,3-epoxyphylloquinone + A + H2O
Not balanced or not checked.

The same reaction in each source database:
- Rhea: phylloquinone + AH2 + O2 = 2,3-epoxyphylloquinone + A + H2O

Names: phylloquinone monooxygenase (2,3-epoxidizing)
EC numbers: 1.14.99.20 (phylloquinone monooxygenase (2,3-epoxidizing))
Source identifiers: Rhea 16745
MetaNetX MNXR189608
